Curated chemical-gene interactions, Comparative Toxicogenomics Database
Organism: Mus musculus

The compound results in increased expression of mRNA:
- Adrb1, Adrb2 (PMID 20675662)
- Ccn2, Col1a1 (PMID 22888001)

The compound results in increased expression of protein:
- Jph2 (PMID 22375019)

Interactions in context:
- ARRB2 protein affects the susceptibility to the compound (PMID 22888001)
- CYB5A affects the metabolism of the compound (PMID 20430864)
- GRK5 protein affects the susceptibility to the compound (PMID 22888001)
- NR1I3 gene mutant form results in decreased metabolism of the compound (PMID 27434302)
- the compound inhibits the reaction [Clenbuterol results in increased activity of ODC1 protein] (PMID 10353628)
- SGCD affects the susceptibility to the compound (PMID 20675662)
- SPN protein results in decreased susceptibility to the compound (PMID 18711009)

Effects on cell and tissue processes:
- the compound inhibits the reaction [Norepinephrine results in increased gamma-aminobutyric acid import], in Frontal Lobe (PMID 30170018)

Compound: Metoprolol (MeSH D008790)
